enabled by gnrh3 Drer
GO-CAM causal activity model. Organism: Danio rerio.

Activities:
1. activity of gnrh3 [mutant phenotype: PMID 31758175]
   part of: sex differentiation [PMID 31758175]

Gene products: gnrh3